EC 4.1.99.16: geosmin synthase

Class: Lyases (EC 4.-.-.-) > Carbon-carbon lyases (EC 4.1.-.-) > Other carbon-carbon lyases (EC 4.1.99.-)
Reaction catalysed:
- (1E,4S,5E,7R)-germacra-1(10),5-dien-11-ol + H2O = (-)-geosmin + acetone
Rhea reactions: (1E,4S,5E,7R)-germacra-1(10),5-dien-11-ol + H2O = (-)-geosmin + acetone (RHEA:30371); (1S,4aS)-1,4a-dimethyl-1,2,3,4,4a,5,6,8a-octahydronaphthalene + H2O = (-)-geosmin (RHEA:30455); (1E,4S,5E,7R)-germacra-1(10),5-dien-11-ol = (1S,4aS)-1,4a-dimethyl-1,2,3,4,4a,5,6,8a-octahydronaphthalene + acetone (RHEA:30459)
Comments:
- Geosmin is the cause of the characteristic smell of moist soil.
- It is a bifunctional enzyme.
- The N-terminal part of the enzyme is EC 4.2.3.22, germacradienol synthase, and forms germacradienol from FPP.
- The C-terminal part of the enzyme catalyzes the conversion of germacradienol to geosmin via (1S,4aS,8aS)-8,10-dimethyl-1,2,3,4,4a,5,6,8a-octahydronaphthalene.
Cofactors recorded on its proteins: Mg(2+) (1)
Pathways recorded on its proteins:
- Secondary metabolite biosynthesis; geosmin biosynthesis (1)
- Sesquiterpene biosynthesis; germacradienol biosynthesis; germacradienol from farnesyl diphosphate (1)
- Sesquiterpene biosynthesis; germacrene D biosynthesis; germacrene D from farnesyl diphosphate (1)

Swiss-Prot proteins (1 in 1 organisms):
- Streptomyces coelicolor (strain ATCC BAA-471 / A3(2) / M145): cyc2 (Q9X839)
